Organism: Homo sapiens
Source: CollecTRI2
Regulator class: other regulator or complex
Content: signed links from curated resources and from text mining of abstracts (ExTRI2); counts in brackets are statements of an increase or a decrease

Activated targets (1):
- MIA3 (MIA SH3 domain ER export factor 3): GOA; PMID 28341552

Regulator: PIK3R3 (phosphoinositide-3-kinase regulatory subunit 3)
